MNXR116281: hygromycin B 4-O-kinase

Reaction: H(+) + ADP + 4-O-phosphohygromycin = ATP + hygromycin B
Mass and charge balanced.
Compounds:
- H(+) (MNXM1; mnx:PROTON), H, charge 1, SMILES [H+]
- ADP (MNXM40333; chebi:456216), C10H12N5O10P2, charge -3, SMILES NC1=NC=NC2=C1N=CN2[C@@H]1O[C@H](COP(=O)([O-])OP(=O)([O-])[O-])[C@@H](O)[C@H]1O
- 4-O-phosphohygromycin (MNXM92985; metacycM:CPD-10790), C20H39N3O16P, charge 1, SMILES C[NH2+][C@H]1C[C@@H]([NH3+])[C@H](O)[C@@H](O[C@@H]2O[C@H](CO)[C@H](O)[C@@H]3OC4(O[C@H]23)O[C@H]([C@H]([NH3+])CO)[C@H](O)[C@H](O)[C@H]4O)[C@@H]1OP(=O)([O-])[O-]
- ATP (MNXM3; chebi:30616), C10H12N5O13P3, charge -4, SMILES NC1=NC=NC2=C1N=CN2[C@@H]1O[C@H](COP(=O)([O-])OP(=O)([O-])OP(=O)([O-])[O-])[C@@H](O)[C@H]1O
- hygromycin B (MNXM732871; metacycM:HYGROMYCIN-B), C20H40N3O13, charge 3, SMILES C[NH2+][C@H]1C[C@@H]([NH3+])[C@H](O)[C@@H](O[C@@H]2O[C@H](CO)[C@H](O)[C@@H]3OC4(O[C@H]23)O[C@H]([C@H]([NH3+])CO)[C@H](O)[C@H](O)[C@H]4O)[C@@H]1O
EC numbers: 2.7.1.163 (hygromycin B 4-O-kinase)

The same reaction in each source database:
- MetaCyc RXN-10030: hygromycin B + ATP => H+ + 4-O-phosphohygromycin + ADP
- ModelSEED rxn20817 (hygromycin B 4-O-kinase; ATP:hygromycin-B 4-O-phosphotransferase; RXN-10030.c; hygromycin-B kinase (ambiguous)): ATP + Hygromycin B = ADP + H+ + 4-O-phosphohygromycin
